The Bacterial Type III-Target Cell Pore (IIITCP) Family (TC 1.C.36)

Transporter Classification Database family. Class 1: Channels/Pores; subclass 1.C: Pore-Forming Toxins (Proteins and Peptides).

The Type III secretory pathway (IIISP, TC #3.A.6) allows bacteria to pass proteins directly from the bacterial cytoplasm into the host animal or plant cell cytoplasm. In order for this to occur, the bacteria construct a complex secretory apparatus allowing a direct pathway for the passage of proteins. One bacterial protein of each type IIISP system is secreted directly into the host cell membrane where it oligomerizes to form a transmembrane translocation pore at the site of bacterial contact. These homologous proteins comprise the IIITCP family. They are very divergent in sequence but have a uniform topology with two conserved transmembrane spanners (TMSs) and one conserved coiled coil region. The best characterized members of the IIITCP family include EspD for enteropathogenic E. coli, YopB for Yersinia species, PopB and PepB for Pseudomonas species, IpaB for Shigella species and SipB for Salmonella species. The three clusters of proteins indicated in the table (1, EspD; 2, YopB, PopB and PepB; and 3, IpaA and SipB) are very divergent in sequence so that PSI-BLAST reveals only limited sequence similarity between clusters. Proteins of the third cluster, including IpaB and SipB, are also much larger than the proteins in clusters 1 and 2 due in part to a 150 amino acyl residue N-terminal extension.

YopB and YopD of Yersinia species form a complex in the bacterial cytoplasm with their chaperone, SycD, suggesting that they are secreted as a heterocomplex. They may act together in forming the pore structure in the host cell membrane. YopB contains two central hydrophobic domains and is predicted to be an integral membrane protein, while YopD has a single central hydrophobic domain. In Bordetella bronchiseptica, BopB and BopD are also complexed to form a pore in the host cell plasma membrane (Nogawa et al., 2004). It seems likely that these two proteins are required for pore formation in all of these homologous (but very distantly related) systems.

YopB and YopD of Yersinia enterocolitica have been reported to both be required for pore formation in macrophage plasma membranes. The estimated inner pore diameter is about 2.0 nm. There is disagreement as to the requirement for YopD; some suggest that YopB alone forms the pore while others suggest that the YopB-YopD complex comprise the structural components of the pore. Studies in artificial membranes suggest that YopB alone forms channels with no ionic selectivity and that YopD alters the channel (Tardy et al., 1999). Thus, YopB is probably the channel while YopD is an accessory protein. The P. aeruginosa homologues, PopB/PopD with the PcrV protein form channels (2.8-3.5 nm inner diameter) both in red blood cells and in macrophage. In the former, they induce haemolysis. By electron microscopy PopB and PopD form 80 Å wide rings that encircle a ~40 Å cavity (Schoehn et al., 2003).

The TTSS has three main structural parts: a base, a needle, and a translocon, which work together to ensure the polarized movement of Yops directly from the bacterial cytosol into the host cell cytosol. The tip of the TTSS needle interacts with the translocon. Mutations in the needle protein, YscF (87 aas; TC# 3.A.6.1.1) separate its function in secretion from its role in translocation (Davis and Mecsas, 2006). Two yscF mutants formed needles and secreted Yops normally displayed distinct translocation defects. One showed diminished pore formation, suggesting incomplete pore insertion and/or assembly. The second formed pores but showed nonpolar translocation, suggesting unstable needle-translocon interactions.

The Salmonella SipB protein has been studied topologically in model bilayers (McGhie et al., 2002). The protein can exist in soluble and membrane-inserted forms, a property typical of bacterial exotoxins. SipB inserts into the host cell membrane and has heterotypic membrane fusion activity in vitro. The membrane integrated protein (593 aas) is predominantly α-helical as is true for the soluble form. Two hydrophobic α-helices (residues 320-353 and 409-427) integrate into the membrane obliquely, allowing residues 354-408 to cross the bilayer while a C-terminal region associates with the bilayer surface. The homologous IpAB of Shigella assembles into a homotrimer via an N-terminal coiled-coil domain (Hume et al., 2003). SipB and IpaB integrate with the same membrane topology.

The proteins in this family appear to be related to the putative pore-forming bacterial proteins in TC sub-family 1.C.127.2 which appear to be distantly related to pore-forming lipoproteins of animals in TC sub-family 1.C.127.1 However, the relationships between these subfamilies and 1.C.36 is not fully established.

The generalized transport reaction that is facilitated by IIITCP family members is:

proteins (bacterial cytoplasm) → proteins (host cell cytoplasm).